Reaction: lycopene hydro-lyase (1-hydroxy-1,2-dihydrolycopene-forming)
KEGG reaction R07519

## Equation
Lycopene + H2O <=> 1-Hydroxy-1,2-dihydrolycopene

## Compounds
* H2O (C00001, H2O)
* Lycopene (C05432, C40H56)
* 1-Hydroxy-1,2-dihydrolycopene (C19795, C40H58O)

## Substrate-product pairs
* Lycopene / 1-Hydroxy-1,2-dihydrolycopene (RC00966)

## Pathways
* Carotenoid biosynthesis (map00906)
* Metabolic pathways (map01100)
* Biosynthesis of secondary metabolites (map01110)

## Modules
* Spirilloxanthin biosynthesis, bacteria, lycopene => spirilloxanthin (M01039)

## Enzymes
* carotenoid 1,2-hydratase (EC 4.2.1.131)

## Orthologs
* carotenoid 1,2-hydratase (crtC, K09844)

## Cross-references
* RHEA: 31610
